A pathway in Homo sapiens.

Interactions:
- TP53 -> CDKN1A (transcription/translation)
- CDKN1A inhibits CDK2:CCNE1 complex
- CDK2:CCNE1 complex inhibits RB1
- RB1 stimulates MCM7:RB1 complex
- RB1 stimulates Rb-E2F complex
- MCM7:RB1 complex inhibits (RPA3, RPA2, RPA1)
- ZNF655:RB1 complex inhibits [JNK cascade]
- [JNK cascade] stimulates [DNA damage response, signal transduction resulting in induction of apoptosis]
- MYC stimulates CDK2:CCNE1 complex
- SKP2:RB1 complex inhibits CDKN1B:SKP2 complex (PMID 15469821)
- CDKN1B:SKP2 complex inhibits CDKN1B
- CDKN1B inhibits CDK2:CCNE1 complex
- ABL1:RB1 complex inhibits ABL1 (PMID 8242749)
- ABL1:RB1 complex inhibits Rb-E2F complex (PMID 7565706)
- RAF1:RB1 complex inhibits Rb-E2F complex
- MAPK13 inhibits RB1
- (MIR29B2, MIR29B1) inhibits CDK6 (PMID 19850741)
- MDM2:RB1 complex inhibits Rb-E2F complex
- [growth factor activity] stimulates [MAP kinase activity]
- [MAP kinase activity] stimulates CDK6:CCND1 complex
- [MAP kinase activity] stimulates CDK4:CCND1 complex
- CDK6:CCND1 complex inhibits RB1
- CDK4:CCND1 complex inhibits RB1
- PRMT2:RB1 complex stimulates Rb-E2F complex
- PRMT2:RB1 complex inhibits [G1/S transition of mitotic cell cycle]
- SUV39H1:TFDP1:E2F1:RB1 complex stimulates [histone H3-K9 methylation]
- Rb-E2F complex inhibits TFDP1:E2F2 complex
- TFDP1:E2F2 complex -> (CCNB2, CCNA2) (transcription/translation)
- TFDP1:E2F2 complex -> (SMC2, MSH6, BARD1, SMC3, PRKDC) (transcription/translation)
- TFDP1:E2F2 complex -> (PLK4, CDC25B) (transcription/translation)
- TFDP1:E2F2 complex -> (TOP2A, RRM1) (transcription/translation)
- TFDP1:E2F2 complex -> (TTK, STMN1) (transcription/translation)
- TFDP1:E2F2 complex -> (FAF1, ANLN, HMGB1, KIF4A, RABIF, POLD3, DCK, SMARCA2, H2AFZ (H2AZ1), HMGB2, HLTF) (transcription/translation)
- TFDP1:E2F2 complex -> CDT1 (transcription/translation) (this step -> E2F1 (transcription/translation))
- TFDP1:E2F2 complex -> (POLA1, PRIM1, POLE2) (transcription/translation)
- TFDP1:E2F2 complex -> (CCNE2, CCDC6, CCND3, CDC25A, CCNB1, CCNE1, CDK1) (transcription/translation)
- TFDP1:E2F2 complex -> (RRM2, TYMS, DHFR, E2F3, TFDP1) (transcription/translation)
- TFDP1:E2F2 complex -> (ORC1, MCM7, RPA1, CDC45, MCM3, CDK1, MCM6, MCM4, POLE, WEE1, CDC7) (transcription/translation)
- TFDP1:E2F2 complex -> (RFC5, RFC4, SMC1A, CHEK1, FANCG, RFC3) (transcription/translation)
- (CCNB2, CCNA2) stimulates [regulation of cyclin-dependent protein kinase activity]
- (CCNB2, CCNA2) stimulates [G2/M transition of mitotic cell cycle]
- (SMC2, MSH6, BARD1, SMC3, PRKDC) stimulates [DNA repair]
- (PLK4, CDC25B) stimulates [G2/M transition of mitotic cell cycle]
- (TOP2A, RRM1) stimulates [DNA replication]
- (TTK, STMN1) stimulates [mitotic spindle organization]
- CDT1 stimulates [DNA replication checkpoint]
- CDT1 stimulates [G1/S transition of mitotic cell cycle]
- (POLA1, PRIM1, POLE2) stimulates [G1/S transition of mitotic cell cycle]
- (POLA1, PRIM1, POLE2) stimulates [M/G1 transition of mitotic cell cycle]
- (CCNE2, CCDC6, CCND3, CDC25A, CCNB1, CCNE1, CDK1) stimulates [regulation of cyclin-dependent protein kinase activity]
- (CCNE2, CCDC6, CCND3, CDC25A, CCNB1, CCNE1, CDK1) stimulates [G1/S transition of mitotic cell cycle]
- (RRM2, TYMS, DHFR, E2F3, TFDP1) stimulates [mitotic cell cycle]
- (RRM2, TYMS, DHFR, E2F3, TFDP1) stimulates [G1/S transition of mitotic cell cycle]
- (ORC1, MCM7, RPA1, CDC45, MCM3, CDK1, MCM6, MCM4, POLE, WEE1, CDC7) stimulates [G1/S transition of mitotic cell cycle]
- (ORC1, MCM7, RPA1, CDC45, MCM3, CDK1, MCM6, MCM4, POLE, WEE1, CDC7) stimulates [cell cycle checkpoint]
- (RFC5, RFC4, SMC1A, CHEK1, FANCG, RFC3) stimulates [cell cycle checkpoint]
- MIR21 inhibits MSH6 (PMID 21078976)
- MIR21 inhibits E2F1 (PMID 9528081)
- MIR21 inhibits CDC25A (PMID 18591254)
- E2F1 stimulates [G1/S transition of mitotic cell cycle]
- MDM2 inhibits TP53
- TP53 -> MDM2 (transcription/translation)
- TP53 inhibits [G1/S transition of mitotic cell cycle]

Also drawn, without a connecting line: RBP1:HDAC1:TFDP1:E2F1:RB1 complex; TFDP1:E2F3 (E2F1) complex; TFDP2:E2F1 complex; TFDP2:E2F3 (E2F1) complex; E2F2:TFDP1:RB1 complex; TFDP1:E2F2 complex; E2F1:TFDP1:RB1 complex; SAP30:RBBP7:SIN3A:RBBP4:RBP1:HDAC1:TFDP2:E2F1:RB1 complex; TFDP2:E2F2 complex; RBP1:HDAC1:TFDP2:E2F1:RB1 complex; RBP1:HDAC1:TFDP2:E2F2:RB1 complex; RBP1:HDAC1:TFDP2:E2F3:RB1 complex; MDM2:TFDP1:E2F1 complex; TFDP1:E2F1 complex; RBP1:HDAC1:TFDP1:E2F3:RB1 complex; E2F3:TFDP1:RB1 complex; RBP1:HDAC1:TFDP1:E2F2:RB1 complex; DNMT1:RBP1:HDAC1:TFDP1:E2F1:RB1 complex

Genes and proteins (90): ORC1, RAF1, FAF1, MCM7, RPA1, CCNB2, CDC45, SMC2, PLK4, ANLN, NPAT, RRM2, MCM3, TYMS, POLA1, MDM2, CDT1, MSH6, HMGB1, CDK1, SUV39H1, KIF4A, RFC5, MIR29B2, RFC4, MIR29B1, CCNE2, E2F1, SAP30, CCDC6, MCM6, RABIF, BARD1, POLD3, CDK4, MCM4, PRIM1, CDK2, MIR21, POLE, CCND3, CDC25A, PRMT2, CDC25B, CDKN1A, RPA3, CCNB1, POLE2, RBBP7, CDKN1B, DCK, SMARCA2, TOP2A, WEE1, CCNE1, DHFR, SMC3, SKP2, ABL1, TFDP1, CCND1, SIN3A, MAPK13, DNMT1, H2AZ1, TTK, SMC1A, RPA2, CHEK1, RBP1, RB1, HMGB2, TP53, CDC7, PRKDC, HDAC1, HLTF, MYC, FANCG, RBBP4, PCNA, CCNA2, STMN1, RRM1, RFC3, E2F2, ZNF655, E2F3, TFDP2, CDK6

This is the pathway: Retinoblastoma gene in cancer
Homo sapiens pathway, WikiPathways WP2446
Classified as: disease pathway; cancer pathway; cancer

Describes the role of retinoblastoma (RB) gene in cancer.

Proteins on this pathway have targeted assays available via the CPTAC Assay Portal.

Linked pathways: mitotic cell cycle; M/G1 transition of mitotic cell cycle; G1/S transition of mitotic cell cycle; DNA replication checkpoint; cell cycle checkpoint; growth factor activity; DNA replication; regulation of cyclin-dependent protein kinase activity; DNA repair; MAP kinase activity; G2/M transition of mitotic cell cycle; JNK cascade; histone H3-K9 methylation; DNA damage response, signal transduction resulting in induction of apoptosis; mitotic spindle organization
Diagram labels: Examples of RB-E2F complexes inhibiting E2F-driven gene expression; Examples of RB-E2F complexes promoting E2F-driven gene expression
References:
- Garzon R et al. (2009) MicroRNA 29b functions in acute myeloid leukemia. Blood. PMID 19850741
- Domínguez R et al. (1997) [Leukoencephalopathy: the frontier between what is reversible and what is persistent]. Rev Neurol. PMID 9528081
- Gabriely G et al. (2008) MicroRNA 21 promotes glioma invasion by targeting matrix metalloproteinase regulators. Mol Cell Biol. PMID 18591254
- Welch PJ et al. (1993) A C-terminal protein-binding domain in the retinoblastoma protein regulates nuclear c-Abl tyrosine kinase in the cell cycle. Cell. PMID 8242749
- Ji P et al. (2004) An Rb-Skp2-p27 pathway mediates acute cell cycle inhibition by Rb and is retained in a partial-penetrance Rb mutant. Mol Cell. PMID 15469821
- Welch PJ et al. (1995) Abrogation of retinoblastoma protein function by c-Abl through tyrosine kinase-dependent and -independent mechanisms. Mol Cell Biol. PMID 7565706
- Valeri N et al. (2010) MicroRNA-21 induces resistance to 5-fluorouracil by down-regulating human DNA MutS homolog 2 (hMSH2). Proc Natl Acad Sci U S A. PMID 21078976